Variant: SLC39A14 mutation
KEGG variant 23516v1, Homo sapiens
Type: Loss of function
Gene: SLC39A14  metal cation symporter ZIP14 isoform a precursor

## Variations
  mutations; OmimVar: 608736

## Networks
  Ferroptosis (nt06525)

## Diseases
  Hypermanganesemia with dystonia (H01938)

## References
  Zeglam A et al. Autosomal-recessive iron deficiency anemia, dystonia and hypermanganesemia caused by new variant mutation of the manganese transporter gene SLC39A14. Acta Neurol Belg 119:379-384 (2019) PMID:30232769
  Wu K et al. ZIP14 is involved in iron deposition and triggers ferroptosis in diabetic nephropathy. Metallomics 14:mfac034 (2022) PMID:35641158
